D-galactonate degradation in Salmonella gallinarum (strain 287/91 / NCTC 13346)

Class: Carbohydrate acid metabolism

Sub-pathway: D-glyceraldehyde 3-phosphate and pyruvate from D-galactonate
Step 1 of 3: D-galactonate dehydratase, gene dgoD (SG3604), UniProt B5RFZ8, EC 4.2.1.6
  D-galactonate = 2-dehydro-3-deoxy-D-galactonate + H2O [RHEA:18649]
  Cofactors: Mg(2+)
  Function: Catalyzes the dehydration of D-galactonate to 2-keto-3-deoxy-D-galactonate.
  Evidence for the pathway: by sequence model
